A KEGG ortholog group

Reactions catalysed:
- dTDP-3-oxo-4,6-dideoxy-D-glucose + L-Glutamate <=> dTDP-3-amino-3,4,6-trideoxy-D-glucose + 2-Oxoglutarate (R06426)
- dTDP-3,4-dioxo-2,6-dideoxy-D-glucose + L-Glutamate <=> dTDP-3-amino-2,3,6-trideoxy-4-keto-D-glucose + 2-Oxoglutarate (R06631)
- dTDP-3-oxo-2,6-dideoxy-D-glucose <=> dTDP-2,6-dideoxy-D-kanosamine (R08928)

Pathways:
- Polyketide sugar unit biosynthesis (map00523)
- Biosynthesis of vancomycin group antibiotics (map01055)
- Metabolic pathways (map01100)
- Biosynthesis of secondary metabolites (map01110)
- Biosynthesis of nucleotide sugars (map01250)

Modules:
- dTDP-D-desosamine biosynthesis (M00797)
- dTDP-L-megosamine biosynthesis (M00800)
- dTDP-D-angolosamine biosynthesis (M00803)

Functional classification:
- Enzymes > 2. Transferases > 2.6  Transferring nitrogenous groups > 2.6.1  Transaminases > 2.6.1.106  dTDP-3-amino-3,4,6-trideoxy-alpha-D-glucose transaminase

The ortholog described above: dTDP-3-amino-2,3,6-trideoxy-4-keto-D-glucose/dTDP-3-amino-3,4,6-trideoxy-alpha-D-glucose/dTDP-2,6-dideoxy-D-kanosamine transaminase
KEGG ortholog K16436
Symbol: evaB, megDII, angB, staI
EC: 2.6.1.-, 2.6.1.106

References:
- Xu L et al. Complete genome sequence and comparative genomic analyses of the vancomycin-producing Amycolatopsis orientalis. BMC Genomics 15:363 (2014) doi:10.1186/1471-2164-15-363
- Useglio M et al. TDP-L-megosamine biosynthesis pathway elucidation and megalomicin a production in Escherichia coli. Appl Environ Microbiol 76:3869-77 (2010) doi:10.1128/AEM.03083-09
- Rodriguez E et al. In vivo characterization of the dTDP-D-desosamine pathway of the megalomicin gene cluster from Micromonospora megalomicea. Microbiology 152:667-73 (2006) doi:10.1099/mic.0.28680-0
- Schell U et al. Engineered biosynthesis of hybrid macrolide polyketides containing D-angolosamine and D-mycaminose moieties. Org Biomol Chem 6:3315-27 (2008) doi:10.1039/b807914e
- Onaka H et al. Cloning of the staurosporine biosynthetic gene cluster from Streptomyces sp. TP-A0274 and its heterologous expression in Streptomyces lividans. J Antibiot (Tokyo) 55:1063-71 (2002) doi:10.7164/antibiotics.55.1063
